MNXR145548: Methylisocitrate lyase

Reaction: (2S,3R)-3-hydroxybutane-1,2,3-tricarboxylate = pyruvate + succinate
Mass and charge balanced.
EC numbers: 4.1.3.1 (isocitrate lyase); 4.1.3.30 (methylisocitrate lyase)

The same reaction in each source database:
- BiGG MCITL2 (Methylisocitrate lyase): Pyruvate + Succinate = Methylisocitrate
- BiGG MCITL2m (Methylisocitrate lyase): Pyruvate + Succinate = Methylisocitrate
- KEGG R00409 ((2S,3R)-3-hydroxybutane-1,2,3-tricarboxylate pyruvate-lyase (succinate-forming)): (2S,3R)-3-Hydroxybutane-1,2,3-tricarboxylate <=> Pyruvate + Succinate
- MetaCyc METHYLISOCITRATE-LYASE-RXN: (2R,3S)-2-methylisocitrate <=> succinate + pyruvate
- Rhea 16809: (2S,3R)-3-hydroxybutane-1,2,3-tricarboxylate = pyruvate + succinate
- Rhea 57504: 3-hydroxybutane-1,2,3-tricarboxylate = pyruvate + succinate
- SABIO-RK 866: (2S,3R)-3-Hydroxybutane-1,2,3-tricarboxylate = Pyruvate + Succinate
- ModelSEED rxn00289 ((2S,3R)-3-hydroxybutane-1,2,3-tricarboxylate pyruvate-lyase (succinate-forming); (2S,3R)-3-Hydroxybutane-1,2,3-tricarboxylate pyruvate-lyase; (2S,3R)-3-hydroxybutane-1,2,3-tricarboxylate pyruvate-lyase; 2-methylisocitrate lyase; MICL; R00409; methylisocitrate lyase): Methylisocitrate = Pyruvate + Succinate
- ModelSEED rxn30406 (methylisocitrate lyase; (2S,3R)-3-Hydroxybutane-1,2,3-tricarboxylate pyruvate-lyase; (2S,3R)-3-hydroxybutane-1,2,3-tricarboxylate pyruvate-lyase; (2S,3R)-3-hydroxybutane-1,2,3-tricarboxylate pyruvate-lyase (succinate-forming); 2-methylisocitrate lyase; MCITL2m; MICL): Methylisocitrate = Pyruvate + Succinate
- ModelSEED rxn31857 ((2S,3R)-3-hydroxybutane-1,2,3-tricarboxylate pyruvate-lyase; (2S,3R)-3-Hydroxybutane-1,2,3-tricarboxylate pyruvate-lyase; (2S,3R)-3-hydroxybutane-1,2,3-tricarboxylate pyruvate-lyase (succinate-forming); 2-methylisocitrate lyase; MICL; methylisocitrate lyase; rxn570_p): Methylisocitrate = Pyruvate + Succinate
- ModelSEED rxn31866 ((2S,3R)-3-hydroxybutane-1,2,3-tricarboxylate pyruvate-lyase; (2S,3R)-3-Hydroxybutane-1,2,3-tricarboxylate pyruvate-lyase; (2S,3R)-3-hydroxybutane-1,2,3-tricarboxylate pyruvate-lyase (succinate-forming); 2-methylisocitrate lyase; MICL; methylisocitrate lyase; rxn570_v): Methylisocitrate = Pyruvate + Succinate
- VMH MCITL2: (2S,3R)-3-hydroxybutane-1,2,3-tricarboxylate => Pyruvate + Succinate
